3-ketolithocholic acid
Homo sapiens, Comparative Toxicogenomics Database, MeSH C455860

3-ketolithocholic acid results in increased expression of mRNA:
- CYP3A4 (PMID 17965521)

3-ketolithocholic acid results in increased activity of protein:
- VDR (PMID 21291553)

3-ketolithocholic acid results in increased activity of protein mutant form:
- VDR (PMID 21291553)

Interactions in context:
- 3-ketolithocholic acid binds to and results in increased activity of NR1I2 protein (PMID 15489543)
- 3-ketolithocholic acid binds to and results in increased activity of VDR protein (PMID 15489543)
